Ligand: 5α-pregnan-3α-ol-20-one
Type: metabolite, approved drug

Targets:
- GABAA receptor α1 subunit [GABRA1] (allosteric modulator, potentiation, non-selective; human)
- GABAA receptor α2 subunit [GABRA2] (allosteric modulator, potentiation, non-selective; human)
- GABAA receptor α3 subunit [GABRA3] (allosteric modulator, potentiation, non-selective; human)
- GABAA receptor α4 subunit [GABRA4] (allosteric modulator, potentiation, non-selective; human)
- GABAA receptor α5 subunit [GABRA5] (allosteric modulator, potentiation, non-selective; human)
- GABAA receptor α6 subunit [GABRA6] (allosteric modulator, potentiation, non-selective; human)